phospholipid desaturation

Source: MetaCyc pathway diagram

Identifier: PWY-762

Processes:
1. 2 H+ + 1-oleoyl-2-oleoyl-phosphatidylcholine + O2 + 2 a ferrocytochrome b5 => 2 a ferricytochrome b5 + 2 H2O + 1-oleoyl-2-linoleoyl-phosphatidylcholine
   catalysed by: acyl-lipid ω-6 desaturase
2. 1-oleoyl-2-linoleoyl-phosphatidylcholine + O2 + 2 a ferrocytochrome b5 + 2 H+ => 2 a ferricytochrome b5 + 2 H2O + 1-linoleoyl-2-linoleoyl-phosphatidylcholine
   catalysed by: acyl-lipid ω-6 desaturase
3. 1-oleoyl-2-oleoyl-phosphatidylcholine + 2 a ferrocytochrome b5 + O2 + 2 H+ => 2 a ferricytochrome b5 + 1-linoleoyl-2-oleoyl-phosphatidylcholine + 2 H2O
   catalysed by: acyl-lipid ω-6 desaturase
4. 2 a ferrocytochrome b5 + 1-linoleoyl-2-oleoyl-phosphatidylcholine + 2 H+ + O2 => 2 H2O + 1-linoleoyl-2-linoleoyl-phosphatidylcholine + 2 a ferricytochrome b5
   catalysed by: acyl-lipid ω-6 desaturase
5. 2 H+ + 2 a ferrocytochrome b5 + 1-linoleoyl-2-linoleoyl-phosphatidylcholine + O2 => 2 H2O + 1-α-linolenoyl-2-linoleoyl-phosphatidylcholine + 2 a ferricytochrome b5
   catalysed by: acyl-lipid ω-3 desaturase (endoplasmic reticulum)
6. 2 H+ + O2 + 2 a ferrocytochrome b5 + 1-linoleoyl-2-oleoyl-phosphatidylcholine => 1-α-linolenoyl-2-oleoyl-phosphatidylcholine + 2 H2O + 2 a ferricytochrome b5
   catalysed by: acyl-lipid ω-3 desaturase (endoplasmic reticulum)
7. O2 + 1-α-linolenoyl-2-oleoyl-phosphatidylcholine + 2 a ferrocytochrome b5 + 2 H+ => 2 H2O + 2 a ferricytochrome b5 + 1-α-linolenoyl-2-linoleoyl-phosphatidylcholine
   catalysed by: acyl-lipid ω-6 desaturase
8. O2 + 2 H+ + 1-α-linolenoyl-2-linoleoyl-phosphatidylcholine + 2 a ferrocytochrome b5 => 2 a ferricytochrome b5 + 2 H2O + 1-α-linolenoyl-2-α-linolenoyl-phosphatidylcholine
   catalysed by: acyl-lipid ω-3 desaturase (endoplasmic reticulum)
9. O2 + 2 H+ + 1-oleoyl-2-linoleoyl-phosphatidylcholine + 2 a ferrocytochrome b5 => 1-oleoyl-2-α-linolenoyl-phosphatidylcholine + 2 H2O + 2 a ferricytochrome b5
   catalysed by: acyl-lipid ω-3 desaturase (endoplasmic reticulum)
10. O2 + 2 a ferrocytochrome b5 + 2 H+ + 1-oleoyl-2-α-linolenoyl-phosphatidylcholine => 2 H2O + 2 a ferricytochrome b5 + 1-linoleoyl-2-α-linolenoyl-phosphatidylcholine
   catalysed by: acyl-lipid ω-6 desaturase
11. 2 H+ + 2 a ferrocytochrome b5 + 1-linoleoyl-2-linoleoyl-phosphatidylcholine + O2 => 1-linoleoyl-2-α-linolenoyl-phosphatidylcholine + 2 a ferricytochrome b5 + 2 H2O
   catalysed by: acyl-lipid ω-3 desaturase (endoplasmic reticulum)
12. 2 H+ + 2 a ferrocytochrome b5 + O2 + 1-linoleoyl-2-α-linolenoyl-phosphatidylcholine => 1-α-linolenoyl-2-α-linolenoyl-phosphatidylcholine + 2 a ferricytochrome b5 + 2 H2O
   catalysed by: acyl-lipid ω-3 desaturase (endoplasmic reticulum)
13. 2 a reduced ferredoxin [iron-sulfur] cluster + O2 + 2 H+ + 1-oleoyl-2-palmitoyl-phosphatidylglycerol => 2 an oxidized ferredoxin [iron-sulfur] cluster + 2 H2O + 1-linoleoyl-2-palmitoyl-phosphatidylglycerol
   catalysed by: FAD6
14. O2 + 2 H+ + 1-linoleoyl-2-palmitoyl-phosphatidylglycerol + 2 a reduced ferredoxin [iron-sulfur] cluster => 2 H2O + 2 an oxidized ferredoxin [iron-sulfur] cluster + 1-α-linolenoyl-2-palmitoyl-phosphatidylglycerol
   catalysed by: FAD7; FAD8
15. O2 + 2 H+ + 1-α-linolenoyl-2-palmitoyl-phosphatidylglycerol + 2 a reduced ferredoxin [iron-sulfur] cluster => 1-α-linolenoyl-2-(3E)-hexadecenoyl-phosphatidylglycerol + 2 an oxidized ferredoxin [iron-sulfur] cluster + 2 H2O
   catalysed by: palmitoyl-[glycerolipid] 3-(E) desaturase [chloroplast]
16. 1-oleoyl-2-palmitoyl-phosphatidylglycerol + O2 + 2 H+ + 2 a reduced ferredoxin [iron-sulfur] cluster => 2 H2O + 2 an oxidized ferredoxin [iron-sulfur] cluster + 1-oleoyl-2-(3E)-hexadecenoyl-phosphatidylglycerol
   catalysed by: palmitoyl-[glycerolipid] 3-(E) desaturase [chloroplast]
17. 1-oleoyl-2-(3E)-hexadecenoyl-phosphatidylglycerol + 2 H+ + 2 a reduced ferredoxin [iron-sulfur] cluster + O2 => 2 an oxidized ferredoxin [iron-sulfur] cluster + 1-linoleoyl-2-(3E)-hexadecenoyl-phosphatidylglycerol + 2 H2O
   catalysed by: FAD6
18. 1-linoleoyl-2-palmitoyl-phosphatidylglycerol + 2 a reduced ferredoxin [iron-sulfur] cluster + 2 H+ + O2 => 1-linoleoyl-2-(3E)-hexadecenoyl-phosphatidylglycerol + 2 H2O + 2 an oxidized ferredoxin [iron-sulfur] cluster
   catalysed by: palmitoyl-[glycerolipid] 3-(E) desaturase [chloroplast]
19. 1-linoleoyl-2-(3E)-hexadecenoyl-phosphatidylglycerol + 2 a reduced ferredoxin [iron-sulfur] cluster + O2 + 2 H+ => 1-α-linolenoyl-2-(3E)-hexadecenoyl-phosphatidylglycerol + 2 an oxidized ferredoxin [iron-sulfur] cluster + 2 H2O
   catalysed by: FAD8; FAD7
20. O2 + 2 H+ + 2 a ferrocytochrome b5 + 1-palmitoyl-2-oleoyl-phosphatidylcholine => 2 H2O + 2 a ferricytochrome b5 + 1-palmitoyl-2-linoleoyl-phosphatidylcholine
   catalysed by: acyl-lipid ω-6 desaturase
21. O2 + 1-palmitoyl-2-linoleoyl-phosphatidylcholine + 2 a ferrocytochrome b5 + 2 H+ => 2 a ferricytochrome b5 + 2 H2O + 1-palmitoyl-2-α-linolenoyl-phosphatidylcholine
   catalysed by: acyl-lipid ω-3 desaturase (endoplasmic reticulum)
